LPS lipid A biosynthesis in Bacillus cereus (strain AH820)

Class: Bacterial outer membrane biogenesis

Member: Bifunctional protein GlmU, gene glmU (BCAH820_0055), UniProt B7JK56, EC 2.7.7.23, 2.3.1.157
  alpha-D-glucosamine 1-phosphate + acetyl-CoA = N-acetyl-alpha-D-glucosamine 1-phosphate + CoA + H(+) [RHEA:13725]
  N-acetyl-alpha-D-glucosamine 1-phosphate + UTP + H(+) = UDP-N-acetyl-alpha-D-glucosamine + diphosphate [RHEA:13509]
  Cofactors: Mg(2+)
  Location: Cytoplasm
  Evidence for the pathway: by sequence model
